Organism: Homo sapiens
Source: PanglaoDB, cell type

Members (2):
- ANGPT1, PDGFRB

Category: Pulmonary vascular smooth muscle cells